Target: BMI1+CBX2+PCGF2+PHC1+PHC2+RNF2
Organism: Homo sapiens
Identifier: complex of P35226_P35227_P78364_Q14781_Q8IXK0_Q99496

Regulation collected from pathway and interaction resources:
1. AUTS2 (Autism susceptibility gene 2 protein) inhibits BMI1+CBX2+PCGF2+PHC1+PHC2+RNF2 [SIGNOR; PMID 25519132]

Intercellular roles and location: intracellular